Gluconeogenesis in Shewanella sp. (strain MR-7)

Class: Carbohydrate biosynthesis

Member: Fructose-1,6-bisphosphatase class 1, gene fbp (Shewmr7_3373), UniProt Q0HRA0, EC 3.1.3.11
  beta-D-fructose 1,6-bisphosphate + H2O = beta-D-fructose 6-phosphate + phosphate [RHEA:11064]
  Cofactors: Mg(2+)
  Location: Cytoplasm
  Evidence for the pathway: by sequence model
Member: Phosphoenolpyruvate carboxykinase (ATP), gene pckA (Shewmr7_0147), UniProt Q0I0F2, EC 4.1.1.49
  oxaloacetate + ATP = phosphoenolpyruvate + ADP + CO2 [RHEA:18617]
  Cofactors: Mn(2+)
  Location: Cytoplasm
  Function: Involved in the gluconeogenesis. Catalyzes the conversion of oxaloacetate (OAA) to phosphoenolpyruvate (PEP) through direct phosphoryl transfer between the nucleoside triphosphate and OAA.
  Evidence for the pathway: by sequence model
Member: Glucose-6-phosphate isomerase, gene pgi (Shewmr7_3050), UniProt Q0HS71, EC 5.3.1.9
  alpha-D-glucose 6-phosphate = beta-D-fructose 6-phosphate [RHEA:11816]
  Location: Cytoplasm
  Evidence for the pathway: by sequence model
Member: Triosephosphate isomerase, gene tpiA (Shewmr7_1087), UniProt Q0HXR9, EC 5.3.1.1
  D-glyceraldehyde 3-phosphate = dihydroxyacetone phosphate [RHEA:18585]
  Location: Cytoplasm
  Function: Involved in the gluconeogenesis. Catalyzes stereospecifically the conversion of dihydroxyacetone phosphate (DHAP) to D-glyceraldehyde-3-phosphate (G3P).
  Evidence for the pathway: by sequence model
